DPF2: innate immunity interactions
Curated in InnateDB. Organism: Homo sapiens.

- BMI1 interacts with DPF2 (physical association). coimmunoprecipitation, epithelial cell, prostate gland, PMID 24457600; affinity chromatography technology, PMID 24457600